TLR4 (Homo sapiens): relations recorded in Comparative Toxicogenomics Database
Pathway Commons computed the links between genes from records about chemicals. Many just mean that two genes share a chemical or a treatment in the cited papers.

TLR4 catalyses a step that precedes the step catalysed by ABCC5 [PMID 23978416, 31226360]; CFTR [PMID 23978416, 31226360].
TLR4 changes the state of BID [PMID 17879260, 20237495, 31226360]; CASP3 [PMID 34687491]; CD44 [PMID 12402308, 19047049, 31226360]; CXCL8 [PMID 15910421, 23194525, 23680697, 23692033, 27183587]; HMMR [PMID 16864594, 31226360]; IKBKB [PMID 11390458, 14660645, 17707128, 36350155]; IL10 [PMID 15910421, 16224278, 23266719, 24035785]; IL12B [PMID 15910421, 23266719]; IL1B [PMID 15526270, 28599265, 34481870]; IL6 [PMID 10474051, 15526270, 23266719, 27183587, 28599265, 31654708 and 1 more]; ITIH1 [PMID 31226360]; MAPK8 [PMID 30935901]; NFKB1 [PMID 15910421]; NFKBIA [PMID 36350155]; PTK2 [PMID 17879260, 31226360]; RELA [PMID 15910421, 31226360]; TNF [PMID 15526270, 15910421, 23266719, 24035785, 28599265, 34481870]; TNFAIP6 [PMID 12401803, 31226360]; VEGFA [PMID 20067761, 31226360].
TLR4 controls expression of ARHGEF2 [PMID 22226621]; BAX [PMID 34687491]; BCL2 [PMID 34687491]; CASP1 [PMID 30977640]; CASP3 [PMID 34481870]; CDH1; CTH [PMID 29128401]; CXCL8 [PMID 21956143, 22014880, 23680697, 27183587]; EBI3 [PMID 30421605]; GSDMD [PMID 30977640]; HRH1 [PMID 21255012]; ICAM1 [PMID 22226621, 27183587]; IL12A [PMID 34673087]; IL12B [PMID 28673093]; IL1B [PMID 30977640, 34673087, 36350155]; IL27 [PMID 30421605]; IL6 [PMID 27183587, 34673087, 36350155]; LTC4S [PMID 12574384]; MMP2; MMP9; MUC5AC [PMID 30935901]; MYD88 [PMID 34481870, 34673087, 36350155]; NFKBIA [PMID 34673087]; NLRP3 [PMID 30977640, 34481870]; PTGS2 [PMID 11123339, 24967690, 34481870].
TLR4 controls expression of RELA [PMID 34673087]; SELE [PMID 27183587]; THBS1 [PMID 22226621]; TNF [PMID 24035785, 34673087, 36350155]; TRAF6 [PMID 34673087, 36350155]; VCAM1 [PMID 27183587]; VEGFA [PMID 22087807].
TLR4 controls production of hyaluronic acid [PMID 31226360].
TLR4 has its expression controlled by APP [PMID 22029407]; HLA-B [PMID 36423715]; HMGB1 [PMID 22014880]; IFNG [PMID 34673087]; INS [PMID 28628672]; LY96; MIR590 [PMID 33677747]; NOG [PMID 27188386]; PRNCR1 [PMID 33049095]; SMIM20 [PMID 32017913]; TNC [PMID 34463846]; TNF [PMID 20446767]; USP18 [PMID 33930521].
TLR4 has its state changed by ACHE [PMID 20178837, 30080993]; ALDH2 [PMID 19627980, 25263579]; APP [PMID 17964426, 19627980]; BCHE [PMID 20178837, 30080993]; BGN [PMID 19627980, 35234341]; CES2 [PMID 8930175, 20178837]; CP [PMID 12572680, 19627980]; CYP2D6 [PMID 15625333, 16595712, 20178837, 21241245]; OTUB1 [PMID 19627980, 35234341]; SLC7A11 [PMID 19627980, 35234341].
TLR4 is affected by (+)-catechin [PMID 26187476]; (+)-epicatechin-3-O-gallate [PMID 26187476]; (-)-demecolcine [PMID 23649840]; (-)-epigallocatechin 3-gallate [PMID 26187476, 27890776]; (1->3)-beta-D-glucan [PMID 21329777]; (24S)-24-hydroxycholesterol [PMID 24802026]; 1,4-phenylenediamine [PMID 31226360]; 1-chloro-2,4-dinitrobenzene [PMID 31226360]; 17beta-hydroxy-5alpha-androstan-3-one [PMID 16317058]; 2,2,2-trichloroethanol [PMID 36423715]; 27-Hydroxycholesterol [PMID 24802026]; 3,3',4,4',5-pentachlorobiphenyl [PMID 21703328]; 3,3',5,5'-tetrabromobisphenol A [PMID 33476716]; 3-isobutyl-1-methyl-7H-xanthine [PMID 28628672]; 4,4'-sulfonyldiphenol [PMID 30951980, 33476716]; 4-hydroxynon-2-enal [PMID 19627980]; 5-aza-2'-deoxycytidine [PMID 23300844]; 6-chloro-2,3,4,9-tetrahydro-1H-carbazole-1-carboxamide [PMID 37436145]; 7alpha-hydroxycholesterol [PMID 24802026]; Arsenic [PMID 19945496, 27838757]; CGP 52608 [PMID 28238834]; Delta(9)-tetrahydrocannabinol [PMID 29691375]; Glucose [PMID 20200188, 30031708, 38000455]; Methylthiouracil [PMID 26298005]; Morphine-3-glucuronide [PMID 19833175].
TLR4 is affected by N-Nitrosopyrrolidine [PMID 32234424]; N-acetyl-L-cysteine [PMID 22385246, 36055550]; N-methyl-4-phenylpyridinium [PMID 26881113, 31299241, 34481870]; Nicotine [PMID 33469865]; Nonidet P-40 [PMID 26552463]; Resveratrol [PMID 22246136, 22251620, 24035785, 24170104, 24758933, 24818579 and 2 more]; S-carboxymethyl-L-cysteine [PMID 24076166, 24269501]; Vitamin D metabolite [PMID 23281135]; Y-27632 [PMID 35388712]; acrolein [PMID 32699268, 36055550]; adenosine [PMID 21538184]; aflatoxin B1 [PMID 22100608, 28789997, 28943387, 33354967]; all-trans-retinoic acid [PMID 21934132, 33167477]; all-trans-retinol [PMID 17033190]; alpha-pinene [PMID 32699268]; alvespimycin [PMID 19833175]; apigenin [PMID 36350155]; aspalathin [PMID 25655391]; atazanavir sulfate [PMID 33819548]; atorvastatin [PMID 16387846, 20524934]; benazepril [PMID 20981132]; benzo[a]pyrene diol epoxide I [PMID 37436145]; bicalutamide [PMID 16317058]; bis(2-ethylhexyl) phthalate [PMID 31163220]; bisdemethoxycurcumin [PMID 22029407].
TLR4 is affected by bisphenol A [PMID 30275377, 31551929, 31551937, 31661889, 32080224, 32156529 and 7 more]; bisphenol F [PMID 28628672]; bortezomib [PMID 17895889]; cadmium atom [PMID 24376830, 33559965]; cadmium dichloride [PMID 25993096, 26352046, 29286200, 33129824]; casticin [PMID 27862857]; ceftaroline [PMID 28720485]; chenodeoxycholic acid [PMID 33819548]; chitosan [PMID 21329777]; chlorothalonil [PMID 32289622]; chromium atom [PMID 21437242]; chrysin [PMID 30016632]; cinnamaldehyde [PMID 19524605]; cisplatin [PMID 21148032, 26546572, 27392435, 28371137, 32259551]; cobalt dichloride [PMID 25803856]; cortisol [PMID 17033190]; cyclosporin A [PMID 33819548, 34681664]; deoxycholic acid [PMID 33819548]; desferrioxamine B [PMID 24170104]; dexamethasone [PMID 19853017, 28628672, 32494933]; dienogest [PMID 22014880]; dimethylarsinous acid [PMID 19945496]; dorsomorphin [PMID 27188386]; enalapril [PMID 20524934]; ethanol [PMID 22525864, 33161052].
TLR4 is affected by ethyl methanesulfonate [PMID 23649840]; ethylparaben [PMID 37690743]; eugenol [PMID 17936526]; euxanthone [PMID 34655103]; fluorocarbon [PMID 21933601]; folic acid [PMID 28752528, 30116142]; gallocatechin [PMID 26187476]; geldanamycin [PMID 26705709]; genkwanin [PMID 34481870]; glutathione [PMID 22385246]; glycochenodeoxycholic acid [PMID 33819548]; glycocholic acid [PMID 33819548]; glycodeoxycholic acid [PMID 33819548]; hyaluronic acid [PMID 23692848, 31226360]; ifosfamide [PMID 25596134]; indometacin [PMID 28628672]; indoprofen [PMID 34755645]; ivermectin [PMID 28653460]; kaempferol 3-O-beta-D-glucosyl-(1->2)-beta-D-glucoside [PMID 22178603]; lipophosphoglycan; lipopolysaccharide [PMID 10835634, 12176910, 12575980, 12848851, 14609719, 15665042 and 88 more]; lycopene [PMID 22429818]; melphalan [PMID 22363485]; metformin [PMID 29309887]; methadone.
TLR4 is affected by methotrexate [PMID 17400583]; methyl methanesulfonate [PMID 23649840]; methylarsonous acid [PMID 19945496]; methylisothiazolinone [PMID 31629900]; morphine; muramyl dipeptide [PMID 15905553]; myo-inositol hexakisphosphate [PMID 38000455]; naloxone [PMID 20178837]; nefazodone [PMID 33819548]; nickel dichloride [PMID 24670797, 25803856, 30016632]; o-anisidine [PMID 28089782]; ozone [PMID 11159012, 16864405, 17626835, 21543283, 23665308, 27325435 and 2 more]; paclitaxel [PMID 29309887]; paracetamol [PMID 31059760, 33819548]; paraquat [PMID 23969119, 27883937, 27890776, 28131803, 29441825, 30584891 and 6 more]; pelargonidin [PMID 30753810]; pentachlorophenol [PMID 35550411]; perfluorononanoic acid [PMID 32588087]; perfluorooctanoic acid [PMID 32588087]; phenylmercury acetate [PMID 26272509, 27188386]; phorbol 13-acetate 12-myristate [PMID 26187476, 28720485]; polymyxin B2 [PMID 22014880]; potassium chromate [PMID 22714537]; procyanidin B1; progesterone [PMID 17701593, 20864642, 22014880, 22314502].
TLR4 is affected by proteoglycan [PMID 22314502]; quercetin [PMID 20828867, 21632981, 24802026, 27279714, 30016632]; silicon dioxide [PMID 25895662]; simvastatin [PMID 16387846, 16443229]; streptozocin; sulforaphane [PMID 26833863, 31838189]; sulfur dioxide [PMID 32248990]; tartrazine [PMID 33819548]; telmisartan [PMID 20524934]; temozolomide [PMID 31758290]; tert-butyl hydroperoxide [PMID 28063877, 29111459]; thymoquinone [PMID 31935363]; ubiquinone-0 [PMID 36847822]; valproic acid [PMID 23179753, 25716160, 28001369, 29154799]; volatile organic compound [PMID 32699268].
TLR4 is in a complex with ARHGEF2; HMGB1; LY96 [PMID 12360211, 14609719, 14681455, 19252480, 33576548, 34180006]; NOX4; RORA.